Col3a1
Organism: Mus musculus
Protein name: Collagen alpha-1(III) chain

Receptors in cell-cell communication lists:
Ddr2 (Discoidin domain-containing receptor 2): listed by Baccin 2020, Cain 2020, CellTalkDB, ConnectomeDB2025, LIANA mouse consensus, OmniPath ligrecextra, Skelly 2018; inferred from the human pair; ecm ligand; curators' verdict: correct; PMID 9659899, 9659900, 16626936
Ddr1 (Epithelial discoidin domain-containing receptor 1): listed by Baccin 2020, Cain 2020, ConnectomeDB2025, LIANA mouse consensus, OmniPath ligrecextra, Skelly 2018; inferred from the human pair; ecm ligand; curators' verdict: correct; PMID 9659900, 16626936, 22483115, 21421911
Itgb1 (Integrin beta-1): listed by Cain 2020, CellTalkDB, ConnectomeDB2025, OmniPath ligrecextra, Skelly 2018; inferred from the human pair; stimulation; PMID 9669995, 14970208
Mag (Myelin-associated glycoprotein): listed by Baccin 2020, CellTalkDB, LIANA mouse consensus, OmniPath ligrecextra, Skelly 2018; ecm ligand; curators' verdict: correct; PMID 2446864
Itga2 (Integrin alpha-2): listed by Cain 2020, ConnectomeDB2025, OmniPath ligrecextra, Skelly 2018; inferred from the human pair; stimulation; PMID 14970208, 16043429, 33026975
Adgrg1 (Adhesion G protein-coupled receptor G1): listed by CellChatDB v2, ConnectomeDB2025, OmniPath ligrecextra; ADGRG signalling; cell-cell contact; inferred from the human pair; stimulation; PMID 31462748, 21768377, 28968187, 22238662
Itga1 (Integrin alpha-1): listed by ConnectomeDB2025; inferred from the human pair; PMID 16043429
Itga1+Itgb1: listed by LIANA mouse consensus
Itga10+Itgb1: listed by LIANA mouse consensus
Itga11+Itgb1: listed by LIANA mouse consensus
Itga2+Itgb1: listed by LIANA mouse consensus
Lair1 (Leukocyte-associated immunoglobulin-like receptor 1): listed by ConnectomeDB2025; inferred from the human pair; PMID 16754721
Mtag2: listed by Cain 2020
Oscar (Osteoclast-associated immunoglobulin-like receptor): listed by ConnectomeDB2025; inferred from the human pair; PMID 21841309